Pathway: Secondary metabolite biosynthesis
Organism: Aspergillus nidulans (strain FGSC A4 / ATCC 38163 / CBS 112.46 / NRRL 194 / M139) (Emericella nidulans) (part 4 of 4)

Class: Secondary metabolite biosynthesis

Member: Nonribosomal peptide synthetase nlsA, gene nlsA, UniProt Q5BDY8, EC 6.3.2.-
  Function: Nonribosomal peptide synthetase involved in the synthesis of nidulanin A and derived compounds (PubMed:23248299). Nidulanin A is a tetracyclopeptide with the sequence L-Phe-L-Kyn-L-Val-D-Val and an isoprene unit N-linked to the amino group of L-kynurenine (PubMed:23248299). The NRPS nlsA is responsible of the synthesis of the cyclopeptide and the prenyltransferase nptA adds the isoprene unit on the L-kynurenine residue of nidulanin A (PubMed:23248299). Further modifications lead to additional oxygenated related compounds (PubMed:23248299).
  Evidence for the pathway: experimental (PMID:23248299)
Member: Tryptophan dimethylallyltransferase nptA, gene nptA, UniProt C8VEJ5, EC 2.5.1.34
  dimethylallyl diphosphate + L-tryptophan = 4-(3-methylbut-2-enyl)-L-tryptophan + diphosphate [RHEA:14173] PMID:23248299
  Evidence for the pathway: experimental (PMID:23248299)
Member: Orsellinic acid synthase, gene orsA, UniProt Q5AUX1, EC 2.3.1.-
  3 malonyl-CoA + acetyl-CoA + 2 H(+) => orsellinate + 3 CO2 + 4 CoA [RHEA:62972] PMID:19666480, PMID:20174687
  Function: Non-reducing polyketide synthase; part of the gene cluster that mediates the biosynthesis of orsellinic acid, as well as of the cathepsin K inhibitors F9775 A and F9775 B (PubMed:19666480, PubMed:20174687). The non-reducing polyketide synthase orsA produces orsellinic acid by condensing acetyl-CoA with 3 malonyl-CoA units (PubMed:19666480, PubMed:20174687). Further modifications by the decarboxylase orsB and the tyrosinase-like protein orsC lead to the production of F9775 A and F9775 B (PubMed:20174687). The functions of orsD and orsE remain unclear since only orsB and orsC are required to convert orsellinic acid into F9775 A and F9775 B (PubMed:20174687).
  Evidence for the pathway: experimental (PMID:19666480, PMID:20174687)
Member: Decarboxylase orsB, gene orsB, UniProt Q5AUW9, EC 4.1.1.-
  Function: Decarboxylase; part of the gene cluster that mediates the biosynthesis of orsellinic acid, as well as of the cathepsin K inhibitors F9775 A and F9775 B (PubMed:19666480, PubMed:20174687). The non-reducing polyketide synthase orsA produces orsellinic acid by condensing acetyl-CoA with 3 malonyl-CoA units (PubMed:19666480, PubMed:20174687). Further modifications by the decarboxylase orsB and the tyrosinase-like protein orsC lead to the production of F9775 A and F9775 B (PubMed:20174687). The functions of orsD and orsE remain unclear since only orsB and orsC are required to convert orsellinic acid into F9775 A and F9775 B (PubMed:20174687).
  Evidence for the pathway: experimental (PMID:20174687)
Member: Tyrosinase-like protein orsC, gene orsC, UniProt Q5AUW8, EC 1.14.-.-
  Function: Tyrosinase-like protein; part of the gene cluster that mediates the biosynthesis of orsellinic acid, as well as of the cathepsin K inhibitors F9775 A and F9775 B (PubMed:19666480, PubMed:20174687). The non-reducing polyketide synthase orsA produces orsellinic acid by condensing acetyl-CoA with 3 malonyl-CoA units (PubMed:19666480, PubMed:20174687). Further modifications by the decarboxylase orsB and the tyrosinase-like protein orsC lead to the production of F9775 A and F9775 B (PubMed:20174687). The functions of orsD and orsE remain unclear since only orsB and orsC are required to convert orsellinic acid into F9775 A and F9775 B (PubMed:20174687).
  Evidence for the pathway: experimental (PMID:20174687)
Member: Non-reducing polyketide synthase pkdA, gene pkdA, UniProt Q5BG07, EC 2.3.1.-
  propanoyl-CoA + 3 malonyl-CoA + AH2 + 2 S-adenosyl-L-methionine + H(+) => 2-ethyl-4,6-dihydroxy-3,5-dimethylbenzaldehyde + A + 2 S-adenosyl-L-homocysteine + 3 CO2 + 4 CoA + H2O [RHEA:64504] PMID:22510154
  Cofactors: pantetheine 4'-phosphate
  Function: Non-reducing polyketide synthase that synthesizes 6-ethyl-2,4-dihydroxy-3,5-dimethylbenzaldehyde via condensation of one propanoyl-CoA starter unit with 3 malonyl-CoA units, as well as 2 methylation steps.
  Evidence for the pathway: experimental (PMID:22510154)
Member: Non-reducing polyketide synthase pkfA, gene pkfA, UniProt Q5B8A0, EC 2.3.1.-
  3 malonyl-CoA + acetyl-CoA + AH2 + 3 H(+) => orsellinaldehyde + A + 3 CO2 + 4 CoA + H2O [RHEA:64520] PMID:22510154
  Evidence for the pathway: experimental (PMID:22510154, PMID:23706169)
Member: Short-chain dehydrogenase/reductase pkfC, gene pkfC, UniProt C8VI80, EC 1.1.1.-
  Function: Short-chain dehydrogenase/reductase; part of the gene cluster that mediates the biosynthesis of aspernidine A, a prenylated isoindolinone (PubMed:23706169). The starting point of the biosynthesis of aspernidin A is the production of orsellinaldehyde by the non-reducing polyketide synthase pkfA (PubMed:22510154). Hydroxylation, methylation of one of the phenol groups, and prenylation, presumably catalyzed by the prenyltransferase pkfE, would be needed to yield aspernidine D (Probable). Subsequently, the cytochrome P450 monooxygenase pkfB is responsible for hydroxylation of aspernidine D to yield aspernidine E (PubMed:23706169). The dehydrogenase pkfF may be responsible for further oxidation of aspernidine E to form a dialdehyde intermediate which is further transformed in a series of steps, some of which are enzyme-mediated, to generate aspernidine A (Probable). The possibility that additional enzymes outside of the cluster are involved in aspernidine A biosynthesis cannot be excluded (Probable).
  Evidence for the pathway: experimental (PMID:23706169)
Member: FAD-dependent monooxygenase pkfD, gene pkfD, UniProt Q5B8A3, EC 1.-.-.-
  Cofactors: FAD
  Function: FAD-dependent monooxygenase; part of the gene cluster that mediates the biosynthesis of aspernidine A, a prenylated isoindolinone (PubMed:23706169). The starting point of the biosynthesis of aspernidin A is the production of orsellinaldehyde by the non-reducing polyketide synthase pkfA (PubMed:22510154). Hydroxylation, methylation of one of the phenol groups, and prenylation, presumably catalyzed by the prenyltransferase pkfE, would be needed to yield aspernidine D (Probable). Subsequently, the cytochrome P450 monooxygenase pkfB is responsible for hydroxylation of aspernidine D to yield aspernidine E (PubMed:23706169). The dehydrogenase pkfF may be responsible for further oxidation of aspernidine E to form a dialdehyde intermediate which is further transformed in a series of steps, some of which are enzyme-mediated, to generate aspernidine A (Probable). The possibility that additional enzymes outside of the cluster are involved in aspernidine A biosynthesis cannot be excluded (Probable).
  Evidence for the pathway: experimental (PMID:23706169)
Member: Dehydrogenase pkfF, gene pkfF, UniProt Q5B8A1, EC 1.1.-.-
  Cofactors: FAD
  Function: Dehydrogenase; part of the gene cluster that mediates the biosynthesis of aspernidine A, a prenylated isoindolinone (PubMed:23706169). The starting point of the biosynthesis of aspernidin A is the production of orsellinaldehyde by the non-reducing polyketide synthase pkfA (PubMed:22510154). Hydroxylation, methylation of one of the phenol groups, and prenylation, presumably catalyzed by the prenyltransferase pkfE, would be needed to yield aspernidine D (Probable). Subsequently, the cytochrome P450 monooxygenase pkfB is responsible for hydroxylation of aspernidine D to yield aspernidine E (PubMed:23706169). The dehydrogenase pkfF may be responsible for further oxidation of aspernidine E to form a dialdehyde intermediate which is further transformed in a series of steps, some of which are enzyme-mediated, to generate aspernidine A (Probable). The possibility that additional enzymes outside of the cluster are involved in aspernidine A biosynthesis cannot be excluded (Probable).
  Evidence for the pathway: experimental (PMID:23706169)
Member: Cytochrome P450 monooxygenase pkfB, gene pkfkB, UniProt C8VI81, EC 1.-.-.-
  Cofactors: heme
  Location: Membrane; Single-pass membrane protein
  Function: Cytochrome P450 monooxygenase; part of the gene cluster that mediates the biosynthesis of aspernidine A, a prenylated isoindolinone (PubMed:23706169). The starting point of the biosynthesis of aspernidin A is the production of orsellinaldehyde by the non-reducing polyketide synthase pkfA (PubMed:22510154). Hydroxylation, methylation of one of the phenol groups, and prenylation, presumably catalyzed by the prenyltransferase pkfE, would be needed to yield aspernidine D (Probable). Subsequently, the cytochrome P450 monooxygenase pkfB is responsible for hydroxylation of aspernidine D to yield aspernidine E (PubMed:23706169). The dehydrogenase pkfF may be responsible for further oxidation of aspernidine E to form a dialdehyde intermediate which is further transformed in a series of steps, some of which are enzyme-mediated, to generate aspernidine A (Probable). The possibility that additional enzymes outside of the cluster are involved in aspernidine A biosynthesis cannot be excluded (Probable).
  Evidence for the pathway: experimental (PMID:23706169)
Member: Prenyltransferase pkfE, gene pkfkE, UniProt Q5B8A2, EC 2.5.1.-
  Cofactors: Mg(2+)
  Location: Membrane; Multi-pass membrane protein
  Function: Prenyltransferase; part of the gene cluster that mediates the biosynthesis of aspernidine A, a prenylated isoindolinone (PubMed:23706169). The starting point of the biosynthesis of aspernidin A is the production of orsellinaldehyde by the non-reducing polyketide synthase pkfA (PubMed:22510154). Hydroxylation, methylation of one of the phenol groups, and prenylation, presumably catalyzed by the prenyltransferase pkfE, would be needed to yield aspernidine D (Probable). Subsequently, the cytochrome P450 monooxygenase pkfB is responsible for hydroxylation of aspernidine D to yield aspernidine E (PubMed:23706169). The dehydrogenase pkfF may be responsible for further oxidation of aspernidine E to form a dialdehyde intermediate which is further transformed in a series of steps, some of which are enzyme-mediated, to generate aspernidine A (Probable). The possibility that additional enzymes outside of the cluster are involved in aspernidine A biosynthesis cannot be excluded (Probable).
  Evidence for the pathway: experimental (PMID:23706169)
Member: Non-reducing polyketide synthase pkhA, gene pkhA, UniProt Q5BBP8, EC 2.3.1.-
  (2E,4E,6E)-octa-2,4,6-trienyl-[ACP] + 4 malonyl-CoA + AH2 + 3 H(+) => 2,4-dihydroxy-6-[(3E,5E,7E)-2-oxonona-3,5,7-trienyl]benzaldehyde + holo-[ACP] + A + 4 CO2 + 4 CoA + H2O [RHEA:64524] PMID:22510154
  Cofactors: pantetheine 4'-phosphate
  Function: Highly reducing polyketide synthase; part of the pkh gene cluster that mediates the biosynthesis of 2,4-dihydroxy-6-[(3E,5E,7E)-2-oxonona-3,5,7-trienyl]benzaldehyde (PubMed:22510154). The highly reducing polyketide synthase pkhB first produces the (2E,4E,6E)-octa-2,4,6-trienyl strater unit for the non-reducing polyketide synthase pkhA (PubMed:22510154). This octatrienoyl starter is then loaded onto the SAT domain of the NR-PKS pkhA to be condensed with 4 malonyl-CoA units to yield 2,4-dihydroxy-6-[(3E,5E,7E)-2-oxonona-3,5,7-trienyl]benzaldehyde (PubMed:22510154).
  Evidence for the pathway: experimental (PMID:22510154)
Member: Highly reducing polyketide synthase pkhB, gene pkhB, UniProt Q5BBP5, EC 2.3.1.-
  Cofactors: pantetheine 4'-phosphate
  Function: Highly reducing polyketide synthase; part of the pkh gene cluster that mediates the biosynthesis of 2,4-dihydroxy-6-[(3E,5E,7E)-2-oxonona-3,5,7-trienyl]benzaldehyde (PubMed:22510154). The highly reducing polyketide synthase pkhB first produces the (2E,4E,6E)-octa-2,4,6-trienyl strater unit for the non-reducing polyketide synthase pkhA (PubMed:22510154). This octatrienoyl starter is then loaded onto the SAT domain of the NR-PKS pkhA to be condensed with 4 malonyl-CoA units to yield 2,4-dihydroxy-6-[(3E,5E,7E)-2-oxonona-3,5,7-trienyl]benzaldehyde (PubMed:22510154).
  Evidence for the pathway: experimental (PMID:22510154)
Member: Non-reducing polyketide synthase pkiA, gene pkiA, UniProt Q5B7U4, EC 2.3.1.-
  decanoyl-[ACP] + 4 malonyl-CoA + AH2 + S-adenosyl-L-methionine + 3 H(+) => 2,4-dihydroxy-3-methyl-6-(2-oxoundecyl)benzaldehyde + holo-[ACP] + A + S-adenosyl-L-homocysteine + 4 CO2 + 4 CoA + H2O [RHEA:64528] PMID:22510154
  Cofactors: pantetheine 4'-phosphate
  Function: Non-reducing polyketide synthase; part of the pki gene cluster that mediates the biosynthesis of 2,4-dihydroxy-3-methyl-6-(2-oxoundecyl)benzaldehyde (PubMed:22510154). The first step in the pathway is the generation of the decanoyl starter unit by the FAS composed of subunits pkiB and pkiC, which is then transferred directly from the FAS to the SAT domain of the non-reducing polyketide synthase pkiA (PubMed:22510154). PkiA condenses the decanoyyl starter unit with 4 malonyl-CoA units and performs one methylation step to yield 2,4-dihydroxy-3-methyl-6-(2-oxoundecyl)benzaldehyde (PubMed:22510154).
  Evidence for the pathway: experimental (PMID:22510154)
Member: Fatty acid synthase alpha subunit pkiB, gene pkiB, UniProt Q5B7V0, EC 2.3.1.86, 1.1.1.100, 2.3.1.41
  acetyl-CoA + n malonyl-CoA + 2n NADPH + 4n H(+) = a long-chain-acyl-CoA + n CoA + n CO2 + 2n NADP(+).
  a fatty acyl-[ACP] + malonyl-[ACP] + H(+) = a 3-oxoacyl-[ACP] + holo-[ACP] + CO2 [RHEA:22836]
  a (3R)-hydroxyacyl-[ACP] + NADP(+) = a 3-oxoacyl-[ACP] + NADPH + H(+) [RHEA:17397]
  Function: Fatty acid synthase alpha subunit; part of the pki gene cluster that mediates the biosynthesis of 2,4-dihydroxy-3-methyl-6-(2-oxoundecyl)benzaldehyde (PubMed:22510154). The first step in the pathway is the generation of the decanoyl starter unit by the FAS composed of subunits pkiB and pkiC, which is then transferred directly from the FAS to the SAT domain of the non-reducing polyketide synthase pkiA (PubMed:22510154). PkiA condenses the decanoyyl starter unit with 4 malonyl-CoA units and performs one methylation step to yield 2,4-dihydroxy-3-methyl-6-(2-oxoundecyl)benzaldehyde (PubMed:22510154).
  Evidence for the pathway: experimental (PMID:22510154)
Member: Fatty acid synthase beta subunit pkiC, gene pkiC, UniProt A0A1U8QK63, EC 2.3.1.86, 4.2.1.59, 1.3.1.9, 2.3.1.38, 2.3.1.39, 3.1.2.14
  acetyl-CoA + n malonyl-CoA + 2n NADPH + 4n H(+) = a long-chain-acyl-CoA + n CoA + n CO2 + 2n NADP(+).
  holo-[ACP] + acetyl-CoA = acetyl-[ACP] + CoA [RHEA:41788]
  holo-[ACP] + malonyl-CoA = malonyl-[ACP] + CoA [RHEA:41792]
  a (3R)-hydroxyacyl-[ACP] = a (2E)-enoyl-[ACP] + H2O [RHEA:13097]
  a 2,3-saturated acyl-[ACP] + NAD(+) = a (2E)-enoyl-[ACP] + NADH + H(+) [RHEA:10240]
  (9Z)-octadecenoyl-[ACP] + H2O = (9Z)-octadecenoate + holo-[ACP] + H(+) [RHEA:15057]
  Evidence for the pathway: experimental (PMID:22510154)
Member: FAD-dependent monooxygenase sdcF, gene sdcF, UniProt C8VPE5, EC 1.-.-.-
  Cofactors: FAD
  Function: FAD-dependent monooxygenase; part of the gene cluster that mediates the biosynthesis of the polyenes aspernidgulenes (PubMed:30302871). The carbon backbone of aspernidgulenes is synthesized by the HR-PKS sdgA, which accepts acetyl-CoA as the starter unit and performs malonyl-CoA extensions as well as regioselective methylation and reduction (PubMed:30302871). The resulting nonaketide offloads the HR-PKS by intramolecular lactonization to yield the 5,6-dihydro-alpha-pyrone-containing hexaenoic acids preaspernidgulene A1 and A2 (PubMed:30302871). The FAD-dependent monooxygenase sdgC then installs the first epoxide on the penultimate double bond (PubMed:30302871). Subsequently, the FAD-dependent monooxygenase sdgF presumably generates a ketone intermediate through Meinwald rearrangement involving a hydride shift (PubMed:30302871). Next, sdgC introduces another epoxide on the last olefin of the ketone intermediate after E/Z isomerization (PubMed:30302871). The epoxide hydrolase sdgD then catalyzes stereospecific cyclization of the 5,6-dihydro-alpha-pyrone and opening of the epoxide ring to form an oxygenated trimethylcyclopentanone and an oxabicyclo[2.2.1]heptane unit (PubMed:30302871). Finally, the bicyclic unit undergoes hydrolytic cleavage, either spontaneously or catalyzed by sdgD, to assemble the dimethyl-gamma-lactone moiety in aspernidgulene A1 (PubMed:30302871).
  Evidence for the pathway: experimental (PMID:30302871)
Member: Highly reducing polyketide synthase sdgA, gene sdgA, UniProt A0A1U8QN18, EC 2.3.1.-
  Cofactors: pantetheine 4'-phosphate
  Function: Highly reducing polyketide synthase (HR-PKS); part of the gene cluster that mediates the biosynthesis of the polyenes aspernidgulenes (PubMed:30302871). The carbon backbone of aspernidgulenes is synthesized by the HR-PKS sdgA, which accepts acetyl-CoA as the starter unit and performs malonyl-CoA extensions as well as regioselective methylation and reduction (PubMed:30302871). The resulting nonaketide offloads the HR-PKS by intramolecular lactonization to yield the 5,6-dihydro-alpha-pyrone-containing hexaenoic acids preaspernidgulene A1 and A2 (PubMed:30302871). The FAD-dependent monooxygenase sdgC then installs the first epoxide on the penultimate double bond (PubMed:30302871). Subsequently, the FAD-dependent monooxygenase sdgF presumably generates a ketone intermediate through Meinwald rearrangement involving a hydride shift (PubMed:30302871). Next, sdgC introduces another epoxide on the last olefin of the ketone intermediate after E/Z isomerization (PubMed:30302871). The epoxide hydrolase sdgD then catalyzes stereospecific cyclization of the 5,6-dihydro-alpha-pyrone and opening of the epoxide ring to form an oxygenated trimethylcyclopentanone and an oxabicyclo[2.2.1]heptane unit (PubMed:30302871). Finally, the bicyclic unit undergoes hydrolytic cleavage, either spontaneously or catalyzed by sdgD, to assemble the dimethyl-gamma-lactone moiety in aspernidgulene A1 (PubMed:30302871).
  Evidence for the pathway: experimental (PMID:30302871)
Member: FAD-dependent monooxygenase sdgC, gene sdgC, UniProt A0A1U8QHS4, EC 1.-.-.-
  Cofactors: FAD
  Location: Membrane; Single-pass membrane protein
  Function: FAD-dependent monooxygenase; part of the gene cluster that mediates the biosynthesis of the polyenes aspernidgulenes (PubMed:30302871). The carbon backbone of aspernidgulenes is synthesized by the HR-PKS sdgA, which accepts acetyl-CoA as the starter unit and performs malonyl-CoA extensions as well as regioselective methylation and reduction (PubMed:30302871). The resulting nonaketide offloads the HR-PKS by intramolecular lactonization to yield the 5,6-dihydro-alpha-pyrone-containing hexaenoic acids preaspernidgulene A1 and A2 (PubMed:30302871). The FAD-dependent monooxygenase sdgC then installs the first epoxide on the penultimate double bond (PubMed:30302871). Subsequently, the FAD-dependent monooxygenase sdgF presumably generates a ketone intermediate through Meinwald rearrangement involving a hydride shift (PubMed:30302871). Next, sdgC introduces another epoxide on the last olefin of the ketone intermediate after E/Z isomerization (PubMed:30302871). The epoxide hydrolase sdgD then catalyzes stereospecific cyclization of the 5,6-dihydro-alpha-pyrone and opening of the epoxide ring to form an oxygenated trimethylcyclopentanone and an oxabicyclo[2.2.1]heptane unit (PubMed:30302871). Finally, the bicyclic unit undergoes hydrolytic cleavage, either spontaneously or catalyzed by sdgD, to assemble the dimethyl-gamma-lactone moiety in aspernidgulene A1 (PubMed:30302871).
  Evidence for the pathway: experimental (PMID:30302871)
Member: Terpene cyclase sdgD, gene sdgD, UniProt A0A1U8QW16, EC 5.4.99.-
  Location: Membrane; Multi-pass membrane protein
  Function: Epoxide hydrolase; part of the gene cluster that mediates the biosynthesis of the polyenes aspernidgulenes (PubMed:30302871). The carbon backbone of aspernidgulenes is synthesized by the HR-PKS sdgA, which accepts acetyl-CoA as the starter unit and performs malonyl-CoA extensions as well as regioselective methylation and reduction (PubMed:30302871). The resulting nonaketide offloads the HR-PKS by intramolecular lactonization to yield the 5,6-dihydro-alpha-pyrone-containing hexaenoic acids preaspernidgulene A1 and A2 (PubMed:30302871). The FAD-dependent monooxygenase sdgC then installs the first epoxide on the penultimate double bond (PubMed:30302871). Subsequently, the FAD-dependent monooxygenase sdgF presumably generates a ketone intermediate through Meinwald rearrangement involving a hydride shift (PubMed:30302871). Next, sdgC introduces another epoxide on the last olefin of the ketone intermediate after E/Z isomerization (PubMed:30302871). The epoxide hydrolase sdgD then catalyzes stereospecific cyclization of the 5,6-dihydro-alpha-pyrone and opening of the epoxide ring to form an oxygenated trimethylcyclopentanone and an oxabicyclo[2.2.1]heptane unit (PubMed:30302871). Finally, the bicyclic unit undergoes hydrolytic cleavage, either spontaneously or catalyzed by sdgD, to assemble the dimethyl-gamma-lactone moiety in aspernidgulene A1 (PubMed:30302871).
  Evidence for the pathway: experimental (PMID:30302871)
Member: Didemethylasterriquinone D synthetase tdiA, gene tdiA, UniProt A7XRY0, EC 6.4.1.12
  2 indole-3-pyruvate + 2 ATP => didemethylasterriquinone D + 2 AMP + 2 diphosphate + H(+) [RHEA:72975] PMID:17704773
  Function: Didemethylasterriquinone D synthetase; part of the gene cluster that mediates the biosynthesis of terrequinone A, an antitumor agent (PubMed:16426969, PubMed:17291795, PubMed:17704773, PubMed:22083274). The first step in the biosynthetic pathway for terrequinone A is formation of indole pyruvic acid (IPA) from L-tryptophan by the aminotransferase tdiD (PubMed:17704773). The nonribosomal peptide synthase tdiA then immediately converts unstable IPA to didemethylasterriquinone D (DDAQ D), via condensation of 2 IPA molecules (PubMed:17704773). The symmetric connectivity of the 2 IPA molecules is thought to arise by head-to-tail dual Claisen condensations facilitated by the TE domain (PubMed:17704773). TdiB then catalyzes reverse prenylation by transferring dimethylallyl diphosphate to carbon atom 2' of DDAQ D, to yield asterriquinone C-1 (PubMed:18029206). Finally, tdiC and tdiE enzymes robustly convert asterriquinone C-1 to terrequinone A via a transformation involving regular prenylation at carbon atom 5, which requires elimination of the hydroxy group on C-5 (PubMed:17704773, PubMed:18029206).
  Evidence for the pathway: experimental (PMID:17291795, PMID:17704773)
Member: Indole prenyltransferase tdiB, gene tdiB, UniProt A7XRY3, EC 2.5.1.-
  didemethylasterriquinone D + dimethylallyl diphosphate => asterriquinone C1 + diphosphate [RHEA:72979] PMID:18029206
  Evidence for the pathway: experimental (PMID:17291795, PMID:17704773)
Member: Probable NADPH-dependent quinone reductase tdiC, gene tdiC, UniProt A7XRY6, EC 1.1.1.-
  Cofactors: NADPH
  Function: Probable NADPH-dependent quinone reductase; part of the gene cluster that mediates the biosynthesis of terrequinone A, an antitumor agent (PubMed:16426969, PubMed:17291795, PubMed:17704773, PubMed:22083274). The first step in the biosynthetic pathway for terrequinone A is formation of indole pyruvic acid (IPA) from L-tryptophan by the aminotransferase tdiD (PubMed:17704773). The nonribosomal peptide synthase tdiA then immediately converts unstable IPA to didemethylasterriquinone D (DDAQ D), via condensation of 2 IPA molecules (PubMed:17704773). The symmetric connectivity of the 2 IPA molecules is thought to arise by head-to-tail dual Claisen condensations facilitated by the TE domain (PubMed:17704773). TdiB then catalyzes reverse prenylation by transferring dimethylallyl diphosphate to carbon atom 2' of DDAQ D, to yield asterriquinone C-1 (PubMed:18029206). Finally, tdiC and tdiE enzymes robustly convert asterriquinone C-1 to terrequinone A via a transformation involving regular prenylation at carbon atom 5, which requires elimination of the hydroxy group on C-5 (PubMed:17704773, PubMed:18029206).
  Evidence for the pathway: experimental (PMID:17291795, PMID:17704773)
Member: Aminotransferase tdiD, gene tdiD, UniProt A7XRY8, EC 2.6.1.28
  3-phenylpyruvate + L-tryptophan => indole-3-pyruvate + L-phenylalanine [RHEA:13741] PMID:17704773
  Cofactors: pyridoxal 5'-phosphate
  Function: Aminotransferase; part of the gene cluster that mediates the biosynthesis of terrequinone A, an antitumor agent (PubMed:16426969, PubMed:17291795, PubMed:17704773, PubMed:22083274). The first step in the biosynthetic pathway for terrequinone A is formation of indole pyruvic acid (IPA) from L-tryptophan by the aminotransferase tdiD (PubMed:17704773). The nonribosomal peptide synthase tdiA then immediately converts unstable IPA to didemethylasterriquinone D (DDAQ D), via condensation of 2 IPA molecules (PubMed:17704773). The symmetric connectivity of the 2 IPA molecules is thought to arise by head-to-tail dual Claisen condensations facilitated by the TE domain (PubMed:17704773). TdiB then catalyzes reverse prenylation by transferring dimethylallyl diphosphate to carbon atom 2' of DDAQ D, to yield asterriquinone C-1 (PubMed:18029206). Finally, tdiC and tdiE enzymes robustly convert asterriquinone C-1 to terrequinone A via a transformation involving regular prenylation at carbon atom 5, which requires elimination of the hydroxy group on C-5 (PubMed:17704773, PubMed:18029206).
  Evidence for the pathway: experimental (PMID:17291795, PMID:17704773)
Member: Probable methyltransferase tdiE, gene tdiE, UniProt A7XRZ1, EC 2.1.1.-
  Function: Probable methyltransferase; part of the gene cluster that mediates the biosynthesis of terrequinone A, an antitumor agent (PubMed:16426969, PubMed:17291795, PubMed:17704773, PubMed:22083274). The first step in the biosynthetic pathway for terrequinone A is formation of indole pyruvic acid (IPA) from L-tryptophan by the aminotransferase tdiD (PubMed:17704773). The nonribosomal peptide synthase tdiA then immediately converts unstable IPA to didemethylasterriquinone D (DDAQ D), via condensation of 2 IPA molecules (PubMed:17704773). The symmetric connectivity of the 2 IPA molecules is thought to arise by head-to-tail dual Claisen condensations facilitated by the TE domain (PubMed:17704773). TdiB then catalyzes reverse prenylation by transferring dimethylallyl diphosphate to carbon atom 2' of DDAQ D, to yield asterriquinone C-1 (PubMed:18029206). Finally, tdiC and tdiE enzymes robustly convert asterriquinone C-1 to terrequinone A via a transformation involving regular prenylation at carbon atom 5, which requires elimination of the hydroxy group on C-5 (PubMed:17704773, PubMed:18029206).
  Evidence for the pathway: experimental (PMID:17291795, PMID:17704773)
Member: Xanthone prenyltransferase A, gene xptA, UniProt Q5AY46, EC 2.5.1.-
  Function: Xanthone prenyltransferase involved in the conversion of monodictyphenone to the prenyl xanthones such as emericellin, shamixanthone and epishamixanthone (PubMed:21351751, PubMed:22730213). Monodictyphenone is first converted to variecoxanthone A via a paeciloxanthone intermediate by the consecutive actions of the FAD-dependent monooxygenase mdpD and the xanthone prenyltransferase xptB (PubMed:21351751). XptB catalyzes regular O-prenylation at the hydroxy group of C-7 of the xanthone ring (PubMed:23150454). Variecoxanthone A is further prenylated to emericellin by xptA before being reduced to shamixanthone and epishamixanthone by the dehydrogenase xptC (PubMed:21351751).
  Evidence for the pathway: experimental (PMID:21351751)
Member: Xanthone prenyltransferase B, gene xptB, UniProt P0DP82, EC 2.5.1.-
  Regulation: Mn(2+) and Co(2+) strongly enhance prenylation activity (PubMed:23150454).
  Function: Dehydrogenase involved in the conversion of monodictyphenone to the prenyl xanthones such as emericellin, shamixanthone and epishamixanthone (PubMed:21351751, PubMed:22730213). Monodictyphenone is first converted to variecoxanthone A via a paeciloxanthone intermediate by the consecutive actions of the FAD-dependent monooxygenase mdpD and the xanthone prenyltransferase xptB (PubMed:21351751). XptB catalyzes regular O-prenylation at the hydroxy group of C-7 of the xanthone ring (PubMed:23150454). Variecoxanthone A is further prenylated to emericellin by xptA before being reduced to shamixanthone and epishamixanthone by the dehydrogenase xptC (PubMed:21351751).
  Evidence for the pathway: experimental (PMID:21351751, PMID:23150454)
Member: Dehydrogenase xptC, gene xptC, UniProt Q5AUN2, EC 1.1.-.-
  Cofactors: FAD
  Function: Dehydrogenase involved in the conversion of monodictyphenone to the prenyl xanthones such as emericellin, shamixanthone and epishamixanthone (PubMed:21351751, PubMed:22730213). Monodictyphenone is first converted to variecoxanthone A via a paeciloxanthone intermediate by the consecutive actions of the FAD-dependent monooxygenase mdpD and the xanthone prenyltransferase xptB (PubMed:21351751). XptB catalyzes regular O-prenylation at the hydroxy group of C-7 of the xanthone ring (PubMed:23150454). Variecoxanthone A is further prenylated to emericellin by xptA before being reduced to shamixanthone and epishamixanthone by the dehydrogenase xptC (PubMed:21351751).
  Evidence for the pathway: experimental (PMID:21351751)
